Organism: Escherichia coli K-12 MG1655
Source: ECMDB

## Proteins
Glucose-1-phosphate thymidylyltransferase 1 (rmlA1, b2039, P37744); Glucose-1-phosphate thymidylyltransferase 2 (rmlA2, b3789, P61887); dTDP-4-dehydrorhamnose 3,5-epimerase (rfbC, b2038, P37745); dTDP-4-dehydrorhamnose reductase (rfbD, b2040, P37760); dTDP-glucose 4,6-dehydratase 1 (rfbB, b2041, P37759); dTDP-glucose 4,6-dehydratase 2 (rffG, b3788, P27830)

## Metabolites
4,6-Dideoxy-4-oxo-dTDP-D-glucose; Deoxythymidine diphosphate-L-rhamnose; Glucose 1-phosphate; Hydrogen ion; NADP; NADPH; Pyrophosphate; Thymidine 5'-triphosphate; Water; dTDP-4-Dehydro-6-deoxy-L-mannose; dTDP-D-Glucose

Pathway: Polyketide sugar unit biosynthesis (ec00523)